EC 3.6.4.13: RNA helicase (BRENDA) (part 2 of 13)
Reaction: a nucleoside triphosphate + H2O = a nucleoside diphosphate + phosphate

Reaction and mechanism:
- a nucleoside triphosphate + H2O = a nucleoside diphosphate + phosphate (catalytic mechanism involving a bound sulfate ion, NTPase active site structure, nucleic acid binding site); Dengue virus [Xu 2005]
- ATP + H2O = ADP + phosphate (models: DbpA functions as an active monomer that possesses two distinct RNA binding sites, one in the helicase core domain and the other in the carboxyl-terminal domain that recognizes 23 S rRNA and interacts specifically with hairpin 92 of the peptidyl transferase center); Escherichia coli [Talavera 2005]
- ATP + H2O = ADP + phosphate (quantitative kinetic and equilibrium characterization of the rRNA-activated ATPase cycle mechanism of DbpA); Escherichia coli [Henn 2008]

Natural substrates and products:
- BMV 1a protein accumulates on endoplasmic reticulum membranes of the host cell, recruits the other RNA replication factor 2apol and induces 50- to 70-nm membrane invaginations serving as RNA replication compartments, BMV 1a protein also recruits viral replication templates such as genomic RNA3 depending on the BMV 1a protein helicase motif, in absence of 2apol, BMV 1a protein highly stabilizes RNA3 by transferring it to a membrane-associated, nuclease-resistant state, overview; Brome mosaic virus [Wang 2005]
- ChlR1 robustly unwinds DNA triplex substrates in an ATP-dependent manner requiring an 5'-ssDNA tail, ChlR1 can unwind an intramolecular triplex structure; Homo sapiens [Guo 2015]
- DEAD box proteins are putative RNA unwinding proteins, BmL3-helicase also is a DEAD box RNA helicase; Brugia malayi [Singh 2009]
- DEAD-Box RNA Helicase DDX3 interacts with DDX5. The protein-protein interaction is increased in the G2/M phase; Homo sapiens [Choi 2012]
- ISE2 associates with numerous chloroplast RNA species, chloroplast rRNAs are potential ISE2 substrates. ISE2 associates with transcripts containing C-to-U editing sites; Arabidopsis thaliana, Arabidopsis thaliana Col-0 [Bobik 2017]
- NS3 possess both protease and helicase activities, the C-terminal portion of the NS3 contains the ATPase/helicase domain presumably involved in viral replication; West Nile virus, West Nile virus WNV [Feito 2008]
- NS3 possesses three enzyme activities that are likely to be essential for virus replication: a serine protease located in the N-terminus and NTPase as well as helicase activities located in the C-terminus. Functions of NS3 and NS5B during positive-strand RNA virus replication, the NS3 protein is be involved in the unwinding of the viral RNA template while NS5B protein may be involved in catalyzing the synthesis of new RNA molecules; Classical swine fever virus, Classical swine fever virus CSFV [Wen 2009]
- RNA helicase A interacts with La ribonucleoprotein domain family member 6 (LARP6) which recruits RHA to the 5' UTR of collagen mRNAs; Homo sapiens [Manojlovic 2012]
- RNA helicases are RNA-binding proteins able to resolve secondary and tertiary RNA structures in an active manner, in some cases coupling this enzymatic activity to the hydrolysis of ATP. Upon enzyme loading, the RNA helicase is able to locally open the RNA duplex facilitating the formation of a single-stranded structure. The proposed model for the catalytic activity of this group of RNA helicases suggests that the hydrolysis of ATP occurs before the strand separation. ATP hydrolysis is essential for the efficient release of the free enzyme from the RNA. The process is performed locally without any displacement of the enzyme along the RNA strands. Some proteins harboring helicase domains are able to recognize specific patterns in RNA molecules, bind to them and act as a skeleton to build ribonucleoprotein complexes without a specific catalytic activity over the RNA secondary structures; Saccharomyces cerevisiae, Neurospora crassa, Dengue virus, Yellow fever virus, Hepacivirus C, Japanese encephalitis virus, Homo sapiens, Murray Valley encephalitis virus, Kunjin virus [Leitao 2015]
- TaRH1-catalysed unwinding of duplex RNA; Triticum aestivum [Zhang 2014]
- The NS3 protein physically associates with the NS5 polymerase, NS3 andNS5 carry out all the enzymatic activities needed for polyprotein processing and genome replication. NS3 possesses an ATPase/helicase and RNA triphosphatase at its C-terminal end that are essential for RNA replication. In addition to its known enzymatic functions, the NS3 protein appears to be involved in the assembly of an infectious flaviviral particle, through its interactions with NS2A and presumably host cell proteins; Dengue virus [Lescar 2008]
- enzyme Brr2 catalyzes an ATP-dependent unwinding of the U4/U6 RNA duplex; Homo sapiens [Iwatani-Yoshihara 2017]
- enzyme DDX21 inhibits influenza A virus replication. Enzyme DDX21 most likely binds viral PB1 protein in the cytoplasm, where protein PB1 is probably free of the other polymerase subunits, albeit transiently, before it forms a complex with viral protein PA that is imported into the nucleus; Homo sapiens [Chen 2014]
- helicase B, RhlB, is one of the five DEAD box RNA-dependent ATPases in Escherichia coli. ATPases found in Escherichia coli. RhlB requires an interaction with the partner protein RNase E for appreciable ATPase and RNA unwinding activities; Escherichia coli [Worrall 2008]
- helicase DDX6 colocalizes with TRIM32 in neural stem cells and neurons and increases the activity of Let-7a. The activation of Let-7a depends on the enzyme's helicase activity; Mus musculus [Nicklas 2015]
- human Upf1 is able to translocate slowly over long single-stranded nucleic acids with a high processivity. Upf1 efficiently translocates through double-stranded structures and protein-bound sequences. The helicase domain of Upf1 is capable of both unwinding double-stranded nucleic acids and translocation on single-stranded nucleic acids over long distances. Upf1 remodels nucleoprotein complexes; Homo sapiens [Fiorini 2015]
- human telomerase RNA interacts with the N-terminal domain of RHAU; Homo sapiens [Booy 2012]
- multiple cross-links between Aquarius and hSyf1, hIsy1, CCDC16 or CypE, with the majority of the cross-linked residues located in domains or structural insertions specific for Aquarius, such as the ARM, pointer and thumb domains, and in the large insertions of the beta-barrel; Homo sapiens [De 2015]
- nonstructural proteins NS3 and NS5 form complexes in infected mammalian cells; Dengue virus type 2 [Yon 2005]
- p68 interacts with an intronic splicing activator, RNA binding motif protein 4 (RBM4), thereby stimulating tau exon 10 inclusion; Homo sapiens [Kar 2011]
- recombinant N-terminal, central helicase, and C-terminal domains of RHA are evaluated for their ability to specifically interact with cognate RNAs by in vitro biochemical measurements and mRNA translation assays in cells. Results demonstrate that N-terminal residues confer selective interaction with retroviral and junD target RNAs. Conserved lysine residues in the distal alpha-helix of the double-stranded RNA-binding domains are necessary to engage structural features of retroviral and junD 5'-UTRs; Homo sapiens [Ranji 2011]
- the C-terminal region of NS3 exhibits RNA-stimulated NTPase, e.g. ATPase, and helicase activity, while the N-terminal serine protease domain of NS3 enhances RNA binding and unwinding by the C-terminal region, NS4A mutants that are defective in ATP-coupled RNA binding are lethal in vivo; Hepacivirus C [Beran 2009]
- the NS3 protein of Rice hoja blanca virus is an RNA silencing suppressor, RSS, that exclusively binds to small dsRNA molecules. This plant viral RSS lacks interferon antagonistic activity, yet it is able to substitute the RSS function of the Tat protein of Human immunodeficiency virus type 1 based on the sequestration of small dsRNA. NS3 is able to inhibit endogenous miRNA action in mammalian cells; Rice hoja blanca tenuivirus, Rice hoja blanca tenuivirus RHBV [Schnettler 2009]
- the enzyme is involved in viral replication; Hepacivirus C [Kyono 2003]
- the enzyme plays an important role in viral replication; Dengue virus [Xu 2005]
- using yeast two-hybrid and pull-down assays it is shown that RH22 interacts with the 50S ribosomal protein RPL24; Arabidopsis thaliana [Chi 2012]
- wild-type and mutant enzymes in vitro RNA binding and unwinding or in the cell during HIV-1 production during RNA helicase A-RNA interaction and RNA helicase A-stimulated viral RNA processes, overview; Homo sapiens [Xing 2014]
- ATP + H2O -> ADP + phosphate; Japanese encephalitis virus, Homo sapiens, Brugia malayi, Hepacivirus C, Dengue virus, Dengue virus PL046, Escherichia coli, Bacillus subtilis, West Nile virus, West Nile virus WNV, Triticum aestivum, Staphylococcus aureus, Staphylococcus aureus ATCC 700699, Staphylococcus aureus Mu50, Drosophila melanogaster, Mus musculus, Saccharomyces cerevisiae, Saccharomyces cerevisiae ATCC 204508, Thermochaetoides thermophila, Thermochaetoides thermophila IMI 039719, Thermochaetoides thermophila DSM 1495, Thermochaetoides thermophila CBS 144.50, Neurospora crassa, Neurospora crassa CBS 708.71, Neurospora crassa 74-OR23-1A, Neurospora crassa DSM 1257, Neurospora crassa ATCC 24698, Neurospora crassa FGSC 987, Staphylococcus aureus N315, Staphylococcus aureus Newman, Pseudomonas aeruginosa, Pseudomonas aeruginosa ATCC 15692, Pseudomonas aeruginosa 1C, Pseudomonas aeruginosa PRS 101, Pseudomonas aeruginosa DSM 22644, Pseudomonas aeruginosa CIP 104116, Pseudomonas aeruginosa LMG 12228, Pseudomonas aeruginosa JCM 14847, Arabidopsis thaliana, Arabidopsis thaliana Col-0, Danio rerio, Staphylococcus aureus NCTC 8325 [Yamashita 2008, Imamura 1998, Singh 2009, Borowski 2008, Wang 2009a, Worrall 2008, Theissen 2008, Feito 2008, Xing 2014, Hug 2014, Leitao 2015, Guo 2015, Fiorini 2015, Erkizan 2015, Zhang 2014, Chen 2018, Felisberto-Rodrigues 2019, Xie 2018, Moore 2017, Giraud 2018, Absmeier 2016, Absmeier 2017, Tauchert 2017, Conrad 2016, Leone 2017]
- ATP + H2O -> ADP + phosphate; further papers [Cusumano 2019, Kim 2016, Intile 2015, Hashemi 2019, Iwatani-Yoshihara 2017, Aryanpur 2019, De 2015, Gowravaram 2018, Bobik 2017, Bennett 2018, Liu 2016, Szappanos 2018, Giraud 2015, Xu 2017]
- ATP + H2O -> ADP + phosphate (Mtr4p can unwind duplex RNA in the presence of ATP and a single-stranded RNA tail in the 3' to 5' direction); Saccharomyces cerevisiae [Bernstein 2008]
- ATP + H2O -> ADP + phosphate (NTPase activity); Brome mosaic virus [Wang 2005]
- ATP + H2O -> ADP + phosphate (NTPase activity analyzed, ambiguous helicase activity, enzyme capable for unwinding RNA and DNA); Hepacivirus C [Mukovnya 2008]
- ATP + H2O -> ADP + phosphate (RHA is a coactivator in STAT6-mediated transcription, and this function is dependent on its helicase activity); Homo sapiens [Välineva 2006]
- ATP + H2O -> ADP + phosphate (RNA helicase activity); Dengue virus type 2, Dengue virus [Yon 2005, Xu 2005]
- ATP + H2O -> ADP + phosphate (RNA-stimulated ATPase activities determined, interaction between the replicative component nonstructural protein 3 (NS3) with the nonstructural protein 4A (NS4A)); Hepacivirus C [Beran 2009]
- ATP + H2O -> ADP + phosphate (gonadotropin-regulated testicular helicase (GRTH/DDX25), a target of gonadotropin and androgen action, is a post-transcriptional regulator of key spermatogenesis genes. GRTH has a negative role on its mRNA stability); Homo sapiens [Gutti 2008]
- ATP + H2O -> ADP + phosphate (multifunctional enzyme possessing serine protease, NTPase, and RNA unwinding activities); Hepacivirus C [Beran 2008]
- ATP + H2O -> ADP + phosphate (phosphohydrolase and helicase activities of NPH-II are essential for virus replication); Vaccinia virus [Gross 1998]
- ATP + H2O -> ADP + phosphate (the Arg-rich amino acid motif HCV1487-1500, a fragment of domain 2 NS3 of Hepatitis C virus, as well as the complete domain 2, and domain 2 lacking the flexible loop localized between Val1458 and Thr1476, mediate competitive inhibition of diverse protein kinase C functions, inhibition of rat brain PKC, overview); Hepacivirus C [Hartjen 2009]
- ATP + H2O -> ADP + phosphate (the C-terminal portion of hepatitis C virus nonstructural protein 3 (NS3) forms a three domain polypeptide that possesses the ability to travel along RNA or single-stranded DNA (ssDNA) in a 3 to 5 direction. Driven by the energy of ATP hydrolysis, this movement allows the protein to displace complementary strands of DNA or RNA); Hepacivirus C [Frick 2007]
- ATP + H2O -> ADP + phosphate (the DEAD-box protein DED1 has the ability to balance RNA unwinding with a profound strand annealing activity in a highly dynamic fashion); Saccharomyces cerevisiae [Yang 2005]
- ATP + H2O -> ADP + phosphate (the West Nile virus RNA helicase uses the energy derived from the hydrolysis of nucleotides to separate complementary strands of RNA); West Nile virus [Despins 2010]
- ATP + H2O -> ADP + phosphate (the ability of RNA helicases to modulate the structure and thus availability of critical RNA molecules for processing leading to protein expression is the likely mechanism by which RNA helicases contribute to differentiation); Homo sapiens, Mus musculus [Abdelhaleem 2005]
- ATP + H2O -> ADP + phosphate (the ability of RNA helicases to modulate the structure and thus availability of critical RNA molecules for processing leading to protein expression is the likely mechanism by which RNA helicases contribute to differentiation. DDX17 is involved in mRNA splicing); Rattus norvegicus, Mus musculus, Homo sapiens [Abdelhaleem 2005]
- ATP + H2O -> ADP + phosphate (translation of HIV-1 gag mRNA is reliant on the ATP-dependent helicase activity of RNA helicase A); Human immunodeficiency virus 1 [Bolinger 2010]
- RNA + H2O -> ?; Dengue virus, Dengue virus PL046 [Wang 2009a]
- RNA + H2O -> ? (RNA unwinding activity, the enzyme contains two RecA-like domains, opening and closing of the interdomain cleft during RNA unwinding); Bacillus subtilis [Theissen 2008]
- RNA + H2O -> ? (helicase/unwinding activity); Escherichia coli [Worrall 2008]
- RNA + H2O -> ? (helicase/unwinding activity, either ATP or dATP is required for the unwinding activity); Brugia malayi [Singh 2009]

Substrates and products:
- ATP-dependent unwinding of duplex RNA in vitro by TaRH1; Triticum aestivum [Zhang 2014]
- Aquarius exhibits ATPase and RNA-unwinding activity in vitro. Consistently with its possessing a Q motif and thus specifically binding ATP, Aquarius does not hydrolyze GT. Aquarius does not bind a blunt-ended RNA duplex; Homo sapiens [De 2015]
- Brr2 participates in a transient opening of the catalytic core between the 2 steps of splicing, which is characterized by the intermittent disruption of U6-5SS and U2-U6 interactions; Homo sapiens, Saccharomyces cerevisiae, Saccharomyces cerevisiae ATCC 204508 [Absmeier 2016]
- DHX8 has an in vitro binding preference for adenine-rich RNA, and RNA binding triggers the release of ADP through significant conformational flexibility in the conserved DEAH-, P-loop and hook-turn motifs. DHX8 makes base-specific contacts with RNA and preferentially binds adenine-rich RNA in vitro, RNA-bound DHX8DELTA547-A6 structure, overview. RNA binding triggers nucleotide release and establish the importance of R620 and both the hook-loop and hook-turn for DHX8 helicase activity, proposing that the hook-turn acts as a gatekeeper to aid correct directional RNA movement through the RNA-binding tunnel. Unwinding activity using an RNA/DNA duplex substrate comprising a 60-mer RNA strand (RNA60) annealed to a 30-mer DNA strand fluorescently labelled on the 30 end (DNA30-ATTO680). DHX8 is an RNA-specific helicase by showing that a poly(dA)10 DNA strand cannot displace Cy5-poly(A)10 from DHX8 in the presence of ADP-AlFx. The displacement of the probe with poly(A)10, poly(C)10, poly(G)10 and poly(U)10 RNA indicates that DHX8 has a preference for binding adenine-rich sequences as the rank ascending order of IC50 values is poly (A)10, poly(U)10, poly(C)10, and poly(G)10. Molecular details of RNA binding to DHX8, the RNA base stack is bookended by the beta-hairpin and the hook-turn hairpin, DHX8 forms RNA base-specific interactions through its OB-fold and RecA1 domains, overview; Homo sapiens [Felisberto-Rodrigues 2019]
- NS3 includes a protease and a helicase that are essential to virus replication and to RNA capping; Yellow fever virus [Wu 2005]
- NS3 possess both protease and helicase activities, the C-terminal portion of the NS3 contains the ATPase/helicase domain; West Nile virus, West Nile virus WNV [Feito 2008]
- RNA loading mechanism of Prp43, and catalytic mechanism, detailed overview. Prp43 binds RNA in a sequence-independent fashion. Analysis of interactions between Prp43 and the U7-RNA and of the ATP-bound enzyme structure. Prp43 adopts an open conformation after ATP binding and switches into the closed conformation after binding to RNA. Prp43 translocates RNA via its Hook-Turn; Thermochaetoides thermophila, Thermochaetoides thermophila IMI 039719, Thermochaetoides thermophila DSM 1495, Thermochaetoides thermophila CBS 144.50 [Tauchert 2017]
- RNA-dependent interactions of DHX34 with UPF3b and the EJC component, MLN51, no interaction with PABP1, with the eukaryotic release factor eRF3, or with the NMD core factor UPF2. Interactions of DHX34 with RNA degradation factors such as the exonuclease XRN1, the exosome component DIS3, and the decapping enzyme DCP1, all of them independently of the presence of RNA. DHX34 interacts with UPF1 directly and preferentially associates with SURF complexes, and promoties UPF1 phosphorylation; Homo sapiens [Hug 2014]
- RhlB is the only Escherichia coli DEAD box protein that requires a protein partner to stimulate its ATPase activity; Escherichia coli [Worrall 2008]
- Upf1-HD is a slow translocase compared with other monomeric helicases like UvrD and NS3, but is able to translocate slowly over long single-stranded nucleic acids with a high processivity which exceeds the size of the tested hairpins, overview. Enzyme Upf1 is able to both unwind a long dsRNA of 156 bp and translocate onto ssRNA. Active translocating enzyme Upf1 disrupts protein-nucleic acid interactions. Upf1 remodels nucleoprotein complexes. Substrates are RNADNA hybrids, ssDNA and ssRNA; Homo sapiens [Fiorini 2015]
- analysis of ATPase and unwinding activities of CsdA_564 and CsdA_1-445, and of RNA-binding properties of the C-terminal regions of CsdA and CsdA_RNA-binding domain, overview; Escherichia coli [Xu 2017]
- conformational changes during ATP hydrolysis and RNA unwinding: on ssRNA binding, the NS3 enzyme switches to a catalytic competent state imparted by an inward movement of the P-loop, interdomain closure and a change in the divalent metal coordination shell, providing a structural basis for RNA-stimulated ATP hydrolysis. Determination of enzyme structure-function relationship of enzyme bound to single-stranded RNA, to an ATP analogue, to a transition-state analogue and to ATP hydrolysis products. RNA recognition appears largely sequence independent, reaction mechanism and RNA recognition, overview. RNA-unwinding mechanism, overview; Dengue virus [Luo 2008]
- interactions of FRH with RNA and ADP, overview; Neurospora crassa, Neurospora crassa CBS 708.71, Neurospora crassa 74-OR23-1A, Neurospora crassa DSM 1257, Neurospora crassa ATCC 24698, Neurospora crassa FGSC 987 [Conrad 2016]
- multifunctional enzyme showing protease, helicase, and NTPase activities; Dengue virus [Xu 2005]
- multifunctional enzyme showing protease, helicase, and NTPase activities, the enzyme has a function in RNA replication complex assembly besides its function in RNA synthesis/capping, the enzyme activity is located in the C-terminal nucleoside triphosphatase/helicase domain of the BMV 1a protein RNA replication factor; Brome mosaic virus [Wang 2005]
- nonstructural protein 3 (NS3) possesses three enzyme activities that are likely to be essential for virus replication: a serine protease located in the N-terminus and NTPase as well as helicase activities located in the C-terminus; Classical swine fever virus [Wen 2009]
- open helicase conformation in the absence of nucleotides, or in the presence of ATP, or ADP, or RNA. In the presence of ADP and RNA, the open conformation is retained. By contrast, cooperative binding of ATP and RNA leads to a compact helicase structure, direct transitions between open and closed conformations, overview; Bacillus subtilis [Theissen 2008]
- purified CshA exhibits typical RNA helicase activities, as exemplified by RNA-dependent ATPase activity and unwinding of the DNA-RNA duplex. Unlabeled duplex DNA oligonucleotide is used as helicase substrate, molecular dynamics, overview; Staphylococcus aureus, Staphylococcus aureus Newman [Kim 2016]

References:
[Kyono 2003] Kyono, K.; Miyashiro, M.; Taguchi, I. Characterization of ATPase activity of a hepatitis C virus NS3 helicase domain, and analysis involving mercuric reagents (2003), J. Biochem., 134, 505-511.
[Yon 2005] Yon, C.; Teramoto, T.; Mueller, N.; Phelan, J.; Ganesh, V.K.; Murthy, K.H.; Padmanabhan, R. Modulation of the nucleoside triphosphatase/RNA helicase and 5'-RNA triphosphatase activities of Dengue virus type 2 nonstructural protein 3 (NS3) by interaction with NS5, the RNA-dependent RNA polymerase (2005), J. Biol. Chem., 280, 27412-27419.
[Xu 2005] Xu, T.; Sampath, A.; Chao, A.; Wen, D.; Nanao, M.; Chene, P.; Vasudevan Subhash, G.; Lescar, J. Structure of the Dengue virus helicase/nucleoside triphosphatase catalytic domain at a resolution of 2.4 A (2005), J. Virol., 79, 10278-10288.
[Wang 2005] Wang, X.; Lee, W.M.; Watanabe, T.; Schwartz, M.; Janda, M.; Ahlquist, P. Brome mosaic virus 1a nucleoside triphosphatase/helicase domain plays crucial roles in recruiting RNA replication templates (2005), J. Virol., 79, 13747-13758.
[Yamashita 2008] Yamashita, T.; Unno, H.; Mori, Y.; Tani, H.; Moriishi, K.; Takamizawa, A.; Agoh, M.; Tsukihara, T.; Matsuura, Y. Crystal structure of the catalytic domain of Japanese encephalitis virus NS3 helicase/nucleoside triphosphatase at a resolution of 1.8 A (2008), Virology, 373, 426-436.
[Yang 2005] Yang, Q.; Jankowsky, E. ATP- and ADP-dependent modulation of RNA unwinding and strand annealing activities by the DEAD-box protein DED1 (2005), Biochemistry, 44, 13591-13601.
[Abdelhaleem 2005] Abdelhaleem, M. RNA helicases: regulators of differentiation (2005), Clin. Biochem., 38, 499-503.
[Frick 2007] Frick, D.N. The hepatitis C virus NS3 protein: a model RNA helicase and potential drug target (2007), Curr. Issues Mol. Biol., 9, 1-20.
[Luo 2008] Luo, D.; Xu, T.; Watson, R.P.; Scherer-Becker, D.; Sampath, A.; Jahnke, W.; Yeong, S.S.; Wang, C.H.; Lim, S.P.; Strongin, A.; Vasudevan, S.G.; Lescar, J. Insights into RNA unwinding and ATP hydrolysis by the flavivirus NS3 protein (2008), EMBO J., 27, 3209-3219.
[Gutti 2008] Gutti, R.K.; Tsai-Morris, C.H.; Dufau, M.L. Gonadotropin-regulated testicular helicase (DDX25), an essential regulator of spermatogenesis, prevents testicular germ cell apoptosis (2008), J. Biol. Chem., 283, 17055-17064.
[Bernstein 2008] Bernstein, J.; Patterson, D.N.; Wilson, G.M.; Toth, E.A. Characterization of the essential activities of Saccharomyces cerevisiae Mtr4p, a 3'->5' helicase partner of the nuclear exosome (2008), J. Biol. Chem., 283, 4930-4942.
[Talavera 2005] Talavera, M.A.; Matthews, E.E.; Eliason, W.K.; Sagi, I.; Wang, J.; Henn, A.; De La Cruz, E.M. Hydrodynamic characterization of the DEAD-box RNA helicase DbpA (2005), J. Mol. Biol., 355, 697-707.
[Henn 2008] Henn, A.; Cao, W.; Hackney, D.D.; De La Cruz, E.M. The ATPase cycle mechanism of the DEAD-box rRNA helicase, DbpA (2008), J. Mol. Biol., 377, 193-205.
[Gross 1998] Gross, C.H.; Shuman, S. The nucleoside triphosphatase and helicase activities of vaccinia virus NPH-II are essential for virus replication (1998), J. Virol., 72, 4729-4736.
[Wu 2005] Wu, J.; Bera, A.K.; Kuhn, R.J.; Smith, J.L. Structure of the Flavivirus helicase: implications for catalytic activity, protein interactions, and proteolytic processing (2005), J. Virol., 79, 10268-10277.
[Imamura 1998] Imamura, O.; Saiki, K.; Tani, T.; Ohshima, Y.; Sugawara, M.; Furuichi. Y. Cloning and characterization of a human DEAH-box RNA helicase, a functional homolog of fission yeast Cdc28/Prp8 (1998), Nucleic Acids Res., 26, 2063-2068.
[Välineva 2006] Välineva, T.; Yang, J.; Silvennoinen, O. Characterization of RNA helicase A as component of STAT6-dependent enhanceosome (2006), Nucleic Acids Res., 34, 3938-3946.
[Singh 2009] Singh, M.; Srivastava, K.K.; Bhattacharya, S.M. Molecular cloning and characterization of a novel immunoreactive ATPase/RNA helicase in human filarial parasite Brugia malayi (2009), Parasitol. Res., 104, 753-761.
[Wen 2009] Wen, G.; Xue, J.; Shen, Y.; Zhang, C.; Pan, Z. Characterization of classical swine fever virus (CSFV) nonstructural protein 3 (NS3) helicase activity and its modulation by CSFV RNA-dependent RNA polymerase (2009), Virus Res., 141, 63-70.
[Lescar 2008] Lescar, J.; Luo, D.; Xu, T.; Sampath, A.; Lim, S.P.; Canard, B.; Vasudevan, S.G. Towards the design of antiviral inhibitors against flaviviruses: the case for the multifunctional NS3 protein from Dengue virus as a target (2008), Antiviral Res., 80, 94-101.
[Borowski 2008] Borowski, P.; Heising, M.V.; Miranda, I.B.; Liao, C.L.; Choe, J.; Baier, A. Viral NS3 helicase activity is inhibited by peptides reproducing the Arg-rich conserved motif of the enzyme (motif VI) (2008), Biochem. Pharmacol., 76, 28-38.
[Mukovnya 2008] Mukovnya, A.V.; Tunitskaya, V.L.; Khandazhinskaya, A.L.; Golubeva, N.A.; Zakirova, N.F.; Ivanov, A.V.; Kukhanova, M.K.; Kochetkov, S.N. Hepatitis C virus helicase/NTPase: an efficient expression system and new inhibitors (2008), Biochemistry (Moscow), 73, 660-668.
[Hartjen 2009] Hartjen, P.; Medom, B.K.; Reinholz, M.; Borowski, P.; Baier, A. Regulation of the biochemical function of motif VI of HCV NTPase/helicase by the conserved Phe-loop (2009), Biochimie, 91, 252-260.
[Schnettler 2009] Schnettler, E.; de Vries, W.; Hemmes, H.; Haasnoot, J.; Kormelink, R.; Goldbach, R.; Berkhout, B. The NS3 protein of rice hoja blanca virus complements the RNAi suppressor function of HIV-1 Tat (2009), EMBO Rep., 10, 258-263.
[Wang 2009a] Wang, C.C.; Huang, Z.S.; Chiang, P.L.; Chen, C.T.; Wu, H.N. Analysis of the nucleoside triphosphatase, RNA triphosphatase, and unwinding activities of the helicase domain of dengue virus NS3 protein (2009), FEBS Lett., 583, 691-696.
[Beran 2008] Beran, R.K.; Pyle, A.M. Hepatitis C viral NS3-4A protease activity is enhanced by the NS3 helicase (2008), J. Biol. Chem., 283, 29929-29937.
[Worrall 2008] Worrall, J.A.; Howe, F.S.; McKay, A.R.; Robinson, C.V.; Luisi, B.F. Allosteric activation of the ATPase activity of the Escherichia coli RhlB RNA helicase (2008), J. Biol. Chem., 283, 5567-5576.
[Beran 2009] Beran, R.K.; Lindenbach, B.D.; Pyle, A.M. The NS4A protein of hepatitis C virus promotes RNA-coupled ATP hydrolysis by the NS3 helicase (2009), J. Virol., 83, 3268-3275.
[Theissen 2008] Theissen, B.; Karow, A.R.; Koehler, J.; Gubaev, A.; Klostermeier, D. Cooperative binding of ATP and RNA induces a closed conformation in a DEAD box RNA helicase (2008), Proc. Natl. Acad. Sci. USA, 105, 548-553.
[Feito 2008] Feito, M.J.; Gomez-Gutierrez, J.; Ayora, S.; Alonso, J.C.; Peterson, D.; Gavilanes, F. Insights into the oligomerization state-helicase activity relationship of West Nile virus NS3 NTPase/helicase (2008), Virus Res., 135, 166-174.
[Bolinger 2010] Bolinger, C.; Sharma, A.; Singh, D.; Yu, L.; Boris-Lawrie, K. RNA helicase A modulates translation of HIV-1 and infectivity of progeny virions (2010), Nucleic Acids Res., 38, 1686-1696.
[Despins 2010] Despins, S.; Issur, M.; Bougie, I.; Bisaillon, M. Deciphering the molecular basis for nucleotide selection by the West Nile virus RNA helicase (2010), Nucleic Acids Res., 38, 5493-5506.
[Ranji 2011] Ranji, A.; Shkriabai, N.; Kvaratskhelia, M.; Musier-Forsyth, K.; Boris-Lawrie, K. Features of double-stranded RNA-binding domains of RNA helicase A are necessary for selective recognition and translation of complex mRNAs (2011), J. Biol. Chem., 286, 5328-5337.
[Choi 2012] Choi, Y.J.; Lee, S.G. The DEAD-box RNA helicase DDX3 interacts with DDX5, co-localizes with it in the cytoplasm during the G2/M phase of the cycle, and affects its shuttling during mRNP export (2012), J. Cell. Biochem., 113, 985-996.
[Kar 2011] Kar, A.; Fushimi, K.; Zhou, X.; Ray, P.; Shi, C.; Chen, X.; Liu, Z.; Chen, S.; Wu, J.Y. RNA helicase p68 (DDX5) regulates tau exon 10 splicing by modulating a stem-loop structure at the 5 splice site (2011), Mol. Cell. Biol., 31, 1812-1821.
[Booy 2012] Booy, E.P.; Meier, M.; Okun, N.; Novakowski, S.K.; Xiong, S.; Stetefeld, J.; McKenna, S.A. The RNA helicase RHAU (DHX36) unwinds a G4-quadruplex in human telomerase RNA and promotes the formation of the P1 helix template boundary (2012), Nucleic Acids Res., 40, 4110-4124.
[Chi 2012] Chi, W.; He, B.; Mao, J.; Li, Q.; Ma, J.; Ji, D.; Zou, M.; Zhang, L. The function of RH22, a DEAD RNA helicase, in the biogenesis of the 50S ribosomal subunits of Arabidopsis chloroplasts (2012), Plant Physiol., 158, 693-707.
[Manojlovic 2012] Manojlovic, Z.; Stefanovic, B. A novel role of RNA helicase A in regulation of translation of type I collagen mRNAs (2012), RNA, 18, 321-334.
[Xing 2014] Xing, L.; Niu, M.; Zhao, X.; Kleiman, L. Different activities of the conserved lysine residues in the double-stranded RNA binding domains of RNA helicase A in vitro and in the cell (2014), Biochim. Biophys. Acta, 1840, 2234-2243.
[Chen 2014] Chen, G.; Liu, C.H.; Zhou, L.; Krug, R.M. Cellular DDX21 RNA helicase inhibits influenza A virus replication but is counteracted by the viral NS1 protein (2014), Cell Host Microbe, 15, 484-493.
[Hug 2014] Hug, N.; Caceres, J.F. The RNA helicase DHX34 activates NMD by promoting a transition from the surveillance to the decay-inducing complex (2014), Cell Rep., 8, 1845-1856.
[Leitao 2015] Leitao, A.L.; Costa, M.C.; Enguita, F.J. Unzippers, resolvers and sensors: a structural and functional biochemistry tale of RNA helicases (2015), Int. J. Mol. Sci., 16, 2269-2293.
[Guo 2015] Guo, M.; Hundseth, K.; Ding, H.; Vidhyasagar, V.; Inoue, A.; Nguyen, C.H.; Zain, R.; Lee, J.S.; Wu, Y. A distinct triplex DNA unwinding activity of ChlR1 helicase (2015), J. Biol. Chem., 290, 5174-5189.
[Fiorini 2015] Fiorini, F.; Bagchi, D.; Le Hir, H.; Croquette, V. Human Upf1 is a highly processive RNA helicase and translocase with RNP remodelling activities (2015), Nat. Commun., 6, 7581.
[Erkizan 2015] Erkizan, H.V.; Schneider, J.A.; Sajwan, K.; Graham, G.T.; Griffin, B.; Chasovskikh, S.; Youbi, S.E.; Kallarakal, A.; Chruszcz, M.; Padmanabhan, R.; Casey, J.L.; Ueren, A.; Toretsky, J.A. RNA helicase A activity is inhibited by oncogenic transcription factor EWS-FLI1 (2015), Nucleic Acids Res., 43, 1069-1080.
[Nicklas 2015] Nicklas, S.; Okawa, S.; Hillje, A.L.; Gonzalez-Cano, L.; Del Sol, A.; Schwamborn, J.C. The RNA helicase DDX6 regulates cell-fate specification in neural stem cells via miRNAs (2015), Nucleic Acids Res., 43, 2638-2654.
[Zhang 2014] Zhang, X.; Zhao, X.; Feng, C.; Liu, N.; Feng, H.; Wang, X.; Mu, X.; Huang, L.; Kang, Z. The cloning and characterization of a DEAD-Box RNA helicase from stress-responsive wheat (2014), Physiol. Mol. Plant Pathol., 88, 36-42.
[Chen 2018] Chen, X.; Wang, C.; Zhang, X.; Tian, T.; Zang, J. Crystal structures of the N-terminal domain of the Staphylococcus aureus DEAD-box RNA helicase CshA and its complex with AMP (2018), Acta Crystallogr. Sect. F, 74, 704-709 .
[Felisberto-Rodrigues 2019] Felisberto-Rodrigues, C.; Thomas, J.C.; McAndrew, C.; Le Bihan, Y.V.; Burke, R.; Workman, P.; van Montfort, R.L.M. Structural and functional characterisation of human RNA helicase DHX8 provides insights into the mechanism of RNA-stimulated ADP release (2019), Biochem. J., 476, 2521-2543 .
[Xie 2018] Xie, Q.; Liu, J.; Shan, Y.; Wang, S.; Liu, F. Substrate determinants for unwinding activity of the DExH/D-Box protein RNA helicase A (2018), Biochemistry, 57, 6662-6668 .
[Moore 2017] Moore, A.F.; Gentry, R.C.; Koculi, E. DbpA is a region-specific RNA helicase (2017), Biopolymers, 107, e23001 .
[Giraud 2018] Giraud, G.; Terrone, S.; Bourgeois, C.F. Functions of DEAD box RNA helicases DDX5 and DDX17 in chromatin organization and transcriptional regulation (2018), BMB Rep., 51, 613-622 .
[Absmeier 2016] Absmeier, E.; Santos, K.F.; Wahl, M.C. Functions and regulation of the Brr2 RNA helicase during splicing (2016), Cell Cycle, 15, 3362-3377 .
[Absmeier 2017] Absmeier, E.; Becke, C.; Wollenhaupt, J.; Santos, K.F.; Wahl, M.C. Interplay of cis- and trans-regulatory mechanisms in the spliceosomal RNA helicase Brr2 (2017), Cell Cycle, 16, 100-112 .
[Tauchert 2017] Tauchert, M.J.; Fourmann, J.B.; Luehrmann, R.; Ficner, R. Structural insights into the mechanism of the DEAH-box RNA helicase Prp43 (2017), eLife, 6, e21510 .
[Conrad 2016] Conrad, K.S.; Hurley, J.M.; Widom, J.; Ringelberg, C.S.; Loros, J.J.; Dunlap, J.C.; Crane, B.R. Structure of the frequency-interacting RNA helicase a protein interaction hub for the circadian clock (2016), EMBO J., 35, 1707-1719 .
[Leone 2017] Leone, S.; Baer, D.; Slabber, C.F.; Dalcher, D.; Santoro, R. The RNA helicase DHX9 establishes nucleolar heterochromatin, and this activity is required for embryonic stem cell differentiation (2017), EMBO Rep., 18, 1248-1262 .
[Cusumano 2019] Cusumano, P.; Damulewicz, M.; Carbognin, E.; Caccin, L.; Puricella, A.; Specchia, V.; Bozzetti, M.P.; Costa, R.; Mazzotta, G.M. The RNA helicase BELLE is involved in circadian rhythmicity and in transposons regulation in Drosophila melanogaster (2019), Front. Physiol., 10, 133 .
[Kim 2016] Kim, S.; Corvaglia, A.R.; Leo, S.; Cheung, A.; Francois, P. Characterization of RNA helicase CshA and its role in protecting mRNAs and small RNAs of Staphylococcus aureus strain Newman (2016), Infect. Immun., 84, 833-844 .
[Intile 2015] Intile, P.J.; Balzer, G.J.; Wolfgang, M.C.; Yahr, T.L. The RNA helicase DeaD stimulates ExsA translation to promote expression of the Pseudomonas aeruginosa type III secretion system (2015), J. Bacteriol., 197, 2664-2674 .
[Hashemi 2019] Hashemi, V.; Masjedi, A.; Hazhir-Karzar, B.; Tanomand, A.; Shotorbani, S.S.; Hojjat-Farsangi, M.; Ghalamfarsa, G.; Azizi, G.; Anvari, E.; Baradaran, B.; Jadidi-Niaragh, F. The role of DEAD-box RNA helicase p68 (DDX5) in the development and treatment of breast cancer (2019), J. Cell. Physiol., 234, 5478-5487 .
[Iwatani-Yoshihara 2017] Iwatani-Yoshihara, M.; Ito, M.; Klein, M.G.; Yamamoto, T.; Yonemori, K.; Tanaka, T.; Miwa, M.; Morishita, D.; Endo, S.; Tjhen, R.; Qin, L.; Nakanishi, A.; Maezaki, H.; Kawamoto, T. Discovery of allosteric inhibitors targeting the spliceosomal RNA helicase Brr2 (2017), J. Med. Chem., 60, 5759-5771 .
[Aryanpur 2019] Aryanpur, P.P.; Renner, D.M.; Rodela, E.; Mittelmeier, T.M.; Byrd, A.; Bolger, T.A. The DEAD-box RNA helicase Ded1 has a role in the translational response to TORC1 inhibition (2019), Mol. Biol. Cell, 30, 2171-2184 .
[De 2015] De, I.; Bessonov, S.; Hofele, R.; dos Santos, K.; Will, C.L.; Urlaub, H.; Luehrmann, R.; Pena, V. The RNA helicase Aquarius exhibits structural adaptations mediating its recruitment to spliceosomes (2015), Nat. Struct. Mol. Biol., 22, 138-144 .
[Gowravaram 2018] Gowravaram, M.; Bonneau, F.; Kanaan, J.; Maciej, V.D.; Fiorini, F.; Raj, S.; Croquette, V.; Le Hir, H.; Chakrabarti, S. A conserved structural element in the RNA helicase UPF1 regulates its catalytic activity in an isoform-specific manner (2018), Nucleic Acids Res., 46, 2648-2659 .
[Bobik 2017] Bobik, K.; McCray, T.N.; Ernest, B.; Fernandez, J.C.; Howell, K.A.; Lane, T.; Staton, M.; Burch-Smith, T.M. The chloroplast RNA helicase ISE2 is required for multiple chloroplast RNA processing steps in Arabidopsis thaliana (2017), Plant J., 91, 114-131 .
[Bennett 2018] Bennett, A.H.; ODonohue, M.F.; Gundry, S.R.; Chan, A.T.; Widrick, J.; Draper, I.; Chakraborty, A.; Zhou, Y.; Zon, L.I.; Gleizes, P.E.; Beggs, A.H.; Gupta, V.A. RNA helicase, DDX27 regulates skeletal muscle growth and regeneration by modulation of translational processes (2018), PLoS Genet., 14, e1007226 .
[Liu 2016] Liu, Y.; Tabata, D.; Imai, R. A cold-inducible DEAD-Box RNA helicase from Arabidopsis thaliana regulates plant growth and development under low temperature (2016), PLoS ONE, 11, e0154040 .
[Szappanos 2018] Szappanos, D.; Tschismarov, R.; Perlot, T.; Westermayer, S.; Fischer, K.; Platanitis, E.; Kallinger, F.; Novatchkova, M.; Lassnig, C.; Mueller, M.; Sexl, V.; Bennett, K.L.; Foong-Sobis, M.; Penninger, J.M.; Decker, T. The RNA helicase DDX3X is an essential mediator of innate antimicrobial immunity (2018), PLoS Pathog., 14, e1007397 .
[Giraud 2015] Giraud, C.; Hausmann, S.; Lemeille, S.; Prados, J.; Redder, P.; Linder, P. The C-terminal region of the RNA helicase CshA is required for the interaction with the degradosome and turnover of bulk RNA in the opportunistic pathogen Staphylococcus aureus (2015), RNA Biol., 12, 658-674 .
[Xu 2017] Xu, L.; Wang, L.; Peng, J.; Li, F.; Wu, L.; Zhang, B.; Lv, M.; Zhang, J.; Gong, Q.; Zhang, R.; Zuo, X.; Zhang, Z.; Wu, J.; Tang, Y.; Shi, Y. Insights into the structure of dimeric RNA helicase CsdA and indispensable role of its C-terminal regions (2017), Structure, 25, 1795-1808.e5 .